Reaction: an L-alpha-amino acid + 3-phenylpyruvate = a 2-oxo acid + L-phenylalanine
Not balanced or not checked.
Compounds:
- an L-alpha-amino acid (MNXM381; chebi:59869), C2H4NO2*, charge 0, SMILES [*][C@H]([NH3+])C(=O)[O-]
- 3-phenylpyruvate (MNXM730221; chebi:18005), C9H7O3, charge -1, SMILES O=C([O-])C(=O)CC1=CC=CC=C1
- a 2-oxo acid (named as in the source reaction)
- L-phenylalanine (MNXM741664; chebi:58095), C9H11NO2, charge 0, SMILES [NH3+][C@@H](CC1=CC=CC=C1)C(=O)[O-]

The same reaction in each source database:
- KEGG: L-Phenylalanine + 2-Oxo acid <=> Phenylpyruvate + L-Amino acid

Names: L-phenylalanine:2-oxo-acid aminotransferase
EC numbers: 2.6.1.-
Source identifiers: KEGG R10499
MetaNetX MNXR143702
